One lipid class (a kind of Ganglioside GM2), from SwissLipids.
SMILES: CCCCCCCCCCCCC\C=C\[C@@H](O)[C@H](CO[C@@H]1O[C@H](CO)[C@@H](O[C@@H]2O[C@H](CO)[C@H](O[C@@H]3O[C@H](CO)[C@H](O)[C@H](O)[C@H]3NC(C)=O)[C@H](O[C@@]3(C[C@H](O)[C@@H](NC(C)=O)[C@@H](O3)[C@H](O)[C@H](O)CO)C([O-])=O)[C@H]2O)[C@H](O)[C@H]1O)NC([*])=O

Together, these records describe Ganglioside GM2 (d18:1(4E)).